Ortholog: cytochrome c oxidase assembly protein subunit 23
KEGG ortholog K18185
Symbol: COX23

Functional classification
  KEGG Orthology (KO) > Brite Hierarchies > Protein families: genetic information processing > Mitochondrial biogenesis
  Mitochondrial biogenesis > Mitochondrial quality control factors > Mitochondrial respiratory chain complex assembly factors > Complex-IV assembly factors

Genes in model organisms
  Saccharomyces cerevisiae (budding yeast): COX23
  Arabidopsis thaliana (thale cress): AT1G02160
  Oryza sativa japonica (Japanese rice): 4337314

References
  Barros MH et al. COX23, a homologue of COX17, is required for cytochrome oxidase assembly. J Biol Chem 279:31943-7 (2004) doi:10.1074/jbc.M405014200
